Nonacosane (cpd05296) in ModelSEED biochemistry

formula C29H60, charge 0, mass 408.0; SMILES CCCCCCCCCCCCCCCCCCCCCCCCCCCCC; InChIKey IGGUPRCHHJZPBS-UHFFFAOYSA-N

Synonyms: n-nonacosane

KEGG C08384; MetaCyc CPD-7940

Formed in:
- H+ + triacontanal <=> CO + Nonacosane (rxn28936)
Consumed in:
- Nonacosane <=> 14-nonacosanol (rxn28937)
- Nonacosane <=> 15-nonacosanol (rxn28938)
- Nonacosane => 1-nonacosanol (rxn37834)